Phlorizin (cpd01128) in ModelSEED biochemistry

formula C21H24O10, charge 0, mass 436.0; SMILES O=C(CCc1ccc(O)cc1)c1c(O)cc(O)cc1O[C@@H]1O[C@H](CO)[C@@H](O)[C@H](O)[C@H]1O; InChIKey IOUVKUPGCMBWBT-QNDFHXLGSA-N

Synonyms: 3,5-dihydroxy-2-[3-(4-hydroxyphenyl)propanoyl]phenyl beta-D-glucopyranoside; Floridzin; Phloretin 2'-glucoside; Phlorhizin; Phloridzin; Phlorizoside; floridzin; phloretin 2'-O-glucoside

KEGG C01604; MetaCyc CPD-12447; ChEBI 8113

Formed in:
- Phloretin + UDP-GLUCOSE => UDP + H+ + Phlorizin (rxn21848)
- UDP-glucose + Phloretin => UDP + H+ + Phlorizin (rxn37075, EC 2.4.1.357)
- beta-D-Glucose + Phloretin => H2O + Phlorizin (rxn56754)
- D-Glucose + Phloretin => H2O + Phlorizin (rxn59479)